Organism: Homo sapiens
Category: Metabolite Pathway / Drug Action

## Proteins
Nuclear factor NF-kappa-B p105 subunit (NFKB1, P19838); Inositol 1,4,5-trisphosphate receptor type 1 (ITPR1, Q14643); Protein kinase C alpha type (PRKCA, P17252); Voltage-dependent P/Q-type calcium channel subunit alpha-1A (CACNA1A, O00555); Voltage-dependent L-type calcium channel subunit beta-1 (CACNB1, Q02641); Voltage-dependent calcium channel subunit alpha-2/delta-2 (CACNA2D2, Q9NY47); Histamine H1 receptor (HRH1, P35367); Phospholipase

## Genes in the diagram
PRKCB, GNAQ, PLCB1

## Compounds and other labels in the diagram
Antigen; Calcium; diacylglycerol; Emedastine; Histamine; Inhibition; Inositol 1,4,5-trisphosphate; Phosphatidylinositol 4,5-bisphosphate; Protein

## Summary
Emedastine is an H1-antihistamine used topically to manage symptoms of allergic conjunctivitis.. H1-antihistamines interfere with the agonist action of histamine at the H1 receptor and are administered to attenuate inflammatory process in order to treat conditions such as allergic rhinitis, allergic conjunctivitis, and urticaria. H1-antihistamines act on H1 receptors in T-cells to inhibit the immune response, in blood vessels to constrict dilated blood vessels, and in smooth muscles of lungs and intestines to relax those muscles. H1-antihistamines interfere with the agonist action of histamine at the H1 receptor and are administered to attenuate inflammatory process in order to treat conditions such as allergic rhinitis, allergic conjunctivitis, and urticaria. Reducing the activity of the NF-κB immune response transcription factor through the phospholipase C and the phosphatidylinositol (PIP2) signalling pathways also decreases antigen presentation and the expression of pro-inflammatory cytokines, cell adhesion molecules, and chemotactic factors. Furthermore, lowering calcium ion concentration leads to increased mast cell stability which reduces further histamine release. First-generation antihistamines readily cross the blood-brain barrier and cause sedation and other adverse central nervous system (CNS) effects (e.g. nervousness and insomnia). Second-generation antihistamines are more selective for H1-receptors of the peripheral nervous system (PNS) and do not cross the blood-brain barrier. Consequently, these newer drugs elicit fewer adverse drug reactions.

## References
PMID 22035879, PMID 7913608, PMID 2174351, PMID 31869110, PMID 29126136, PMID 11118617, PMID 10760467, PMID 9628581, PMID 7945203, PMID 7852357, PMID 7500840, PMID 11176968, PMID 10049321, PMID 8898206, PMID 1385409, PMID 1309651, PMID 7916667, PMID 9880589, PMID 10766861

Pathway: Emedastine H1-Antihistamine Immune Response Action Pathway (SMP0175087)